MNXR154694: Hydroxyprogesterone Transport, Antiport

Reaction: PMF [side 1] + (20S)-hydroxypregn-4-en-3-one [side 1] + H2O [side 2] = PMF [side 2] + (20S)-hydroxypregn-4-en-3-one [side 2] + H2O [side 1]
Mass and charge balanced. Transport between compartments.
Compounds:
- PMF (MNXM01; mnx:PMF), H, charge 1, SMILES [H+]
- (20S)-hydroxypregn-4-en-3-one (MNXM1368190; chebi:28453), C21H32O2, charge 0, SMILES C[C@H](O)[C@H]1CC[C@H]2[C@@H]3CCC4=CC(=O)CC[C@]4(C)[C@H]3CC[C@]12C
- H2O (WATER; mnx:WATER), H2O, charge 0, SMILES [H]O[H]

The same reaction in each source database:
- BiGG APRGSTRNt1e (Hydroxyprogesterone Transport, Antiport): 20alpha-Hydroxyprogesterone [cytosol] + Hydroxide ion HO [extracellular] = Hydroxide ion HO [cytosol] + 20alpha-Hydroxyprogesterone [extracellular]
- VMH APRGSTRNt1e: (20S)-20-hydroxypregn-4-en-3-one [extracellular] + hydroxide ion [cytosol] => (20S)-20-hydroxypregn-4-en-3-one [cytosol] + hydroxide ion [extracellular]
